EC 2.1.1.130: precorrin-2 C20-methyltransferase (BRENDA)
Reaction: S-adenosyl-L-methionine + precorrin-2 = S-adenosyl-L-homocysteine + precorrin-3A + H+
Class: Transferases > Transferring one-carbon groups > Methyltransferases
Synonyms: Methyltransferase, precorrin 2, Precorrin-2-methyltransferase, S-Adenosylmethionine-precorrin-2-methyltransferase, Methyltransferase, precorrin 2 (Methanococcus jannaschii gene MJ0771), GenBank U67522-derived protein GI 1499591, Methyltransferase, precorrin 2- (Methanobacterium thermoautotrophicum strain DELTAH gene MTH1348), GenBank AE00098-derived protein GI 2622455, Methyltransferase, precorrin 2- (Pseudomonas denitrificans clone pXL151), Protein (Salmonella typhimurium clone pJO26 gene cbiL reduced), GenBank L12006-derived protein, methyltransferase, Precorrin 2- (Salmonella typhimurium strain LT2 gene cbiL isoenzyme), S-Adenosyl-L-methionine:precorrin-2 methyltransferase, SP2MT, S-adenosyl-L-methionine--precorrin-2 methyltransferase
BRENDA pathways: vitamin B12 metabolism
KEGG pathways: Porphyrin metabolism
MetaCyc pathways: cob(II)yrinate a,c-diamide biosynthesis II (late cobalt incorporation)

Protein in Pseudomonas denitrificans (nom. rej.): studied in [Roth 1993, Roessner 1995, Crouzet 1990, Stamford 1996, Warren 1992, Thibaut 1990]; gene cobI [Roessner 2002]
Natural substrates and products in Pseudomonas denitrificans (nom. rej.): S-adenosyl-L-methionine + precorrin-2 -> ? (one enzyme of the cobalamin biosynthetic pathway) [Roth 1993]; S-adenosyl-L-methionine + precorrin-2 -> ? (enzyme is involved in the biosynthesis of vitamin B12) [Roessner 1995]; S-adenosyl-L-methionine + precorrin-2 -> ? (enzyme is involved in the cobalamin pathway) [Crouzet 1990]; the organism performs the aerobic cobalamin biosynthesis variant [Roessner 2002]; S-adenosyl-L-methionine + cobalt-precorrin-2 -> S-adenosyl-L-homocysteine + cobalt-precorrin-3A (enzyme is involved in anaerobic cobalamin, i.e. vitamin B12, biosynthesis, pathway overview) [Roessner 2002]
Substrates and products in Pseudomonas denitrificans (nom. rej.): S-adenosyl-L-methionine + precorrin-2 -> S-adenosyl-L-homocysteine + precorrin-3A [Roth 1993, Roessner 1995, Crouzet 1990, Stamford 1996, Warren 1992, Thibaut 1990]; S-adenosyl-L-methionine + cobalt-precorrin-2 -> S-adenosyl-L-homocysteine + cobalt-precorrin-3A (methylation at C-20) [Roessner 2002]
Cofactors in Pseudomonas denitrificans (nom. rej.): S-adenosyl-L-methionine [Roessner 2002]
Subunits in Pseudomonas denitrificans (nom. rej.): dimer (2 * 25895, calculation from nucleotide sequence) [Roessner 1995]; x * 26000, SDS-PAGE [Warren 1992]; dimer (2 * 26000, SDS-PAGE) [Thibaut 1990]
Molecular weight in Pseudomonas denitrificans (nom. rej.): 25895 Da (2 * 25895, calculation from nucleotide sequence) [Roessner 1995]; 26000 Da (x * 26000, SDS-PAGE) [Warren 1992]; 26000 Da (2 * 26000, SDS-PAGE) [Thibaut 1990]; 53000 Da (gel filtration) [Thibaut 1990]
Cloning in Pseudomonas denitrificans (nom. rej.): expression in Escherichia coli [Roessner 1995, Stamford 1996, Warren 1992]
Application in Pseudomonas denitrificans (nom. rej.): synthesis (preparative multi-enzyme synthesis of precorrin-3A) [Stamford 1996, Warren 1992]

Protein in Salmonella enterica subsp. enterica serovar Typhimurium: studied in [Roth 1993, Roessner 1992]; gene cbiL [Roessner 2002]
Natural substrates and products in Salmonella enterica subsp. enterica serovar Typhimurium: S-adenosyl-L-methionine + precorrin-2 -> ? (one enzyme of the cobalamin biosynthetic pathway) [Roth 1993]; the organism performs the anaerobic cobalamin biosynthesis variant [Roessner 2002]; S-adenosyl-L-methionine + cobalt-precorrin-2 -> S-adenosyl-L-homocysteine + cobalt-precorrin-3A (enzyme is involved in anaerobic cobalamin, i.e. vitamin B12, biosynthesis, overview) [Roessner 2002]
Substrates and products in Salmonella enterica subsp. enterica serovar Typhimurium: S-adenosyl-L-methionine + precorrin-2 -> S-adenosyl-L-homocysteine + precorrin-3A [Roth 1993, Roessner 1992]; S-adenosyl-L-methionine + cobalt-precorrin-2 -> S-adenosyl-L-homocysteine + cobalt-precorrin-3A (methylation at C-20) [Roessner 2002]
Cofactors in Salmonella enterica subsp. enterica serovar Typhimurium: S-adenosyl-L-methionine [Roessner 2002]
Variants in Salmonella enterica subsp. enterica serovar Typhimurium: complementation with gene cbiL of Propionibacterium freudenreichii of 2 mutants AR3711 and AR3717 of an engineered Escherichia coli strain that synthesizes cobinamide using the Salmonella typhimurium cbi genes, overview [Roessner 2002]
Cloning in Salmonella enterica subsp. enterica serovar Typhimurium: expression in Escherichia coli [Roessner 1992]; gene cbiL, DNA and amino acid sequence determination and analysis, genetic organization, co-overexpression of enzymes and reconstruction of the anaerobic cobalamin biosynthetic pathway in Escherichia coli in a construct comprising several genes, overview [Roessner 2002]

Protein in Propionibacterium freudenreichii: i.e. Propionibacterium shermanii, gene cbiL [Roessner 2002]
Natural substrates and products in Propionibacterium freudenreichii: the organism performs the anaerobic cobalamin biosynthesis variant [Roessner 2002]; S-adenosyl-L-methionine + cobalt-precorrin-2 -> S-adenosyl-L-homocysteine + cobalt-precorrin-3A (enzyme is involved in anaerobic cobalamin, i.e. vitamin B12, biosynthesis, pathway overview) [Roessner 2002]
Substrates and products in Propionibacterium freudenreichii: S-adenosyl-L-methionine + cobalt-precorrin-2 -> S-adenosyl-L-homocysteine + cobalt-precorrin-3A (methylation at C-20) [Roessner 2002]
Cofactors in Propionibacterium freudenreichii: S-adenosyl-L-methionine [Roessner 2002]
Variants in Propionibacterium freudenreichii: complementation with gene cbiL of Propionibacterium freudenreichii of 2 mutants AR3711 and AR3717 of an engineered Escherichia coli strain that synthesizes cobinamide using the Salmonella typhimurium cbi genes [Roessner 2002]
Cloning in Propionibacterium freudenreichii: gene cbiL, DNA and amino acid sequence determination and analysis, genetic organization, co-overexpression of enzymes and reconstruction of the anaerobic cobalamin biosynthetic pathway in Escherichia coli in a construct comprising several genes, overview [Roessner 2002]

References:
[Roth 1993] Roth, J.R.; Lawrence, J.G.; Rubenfield, M.; Kieffer-Higgins, S.; Church, G.M. Characterization of the cobalamin (vitamin B12) biosynthetic genes of Salmonella typhimurium (1993), J. Bacteriol., 175, 3303-3316.
[Roessner 1995] Roessner, C.A.; Spencer, J.B.; Ozaki, S.; Min, C.; Atshaves, B.P.; Nayar, P.; Anousis, N.; Stolowich, N.J.; Holderman, M.T.; Scott, A.I. Overexpression in Escherichia coli of 12 vitamin B12 biosynthetic enzymes (1995), Protein Expr. Purif., 6, 155-163.
[Crouzet 1990] Crouzet, J.; Cameron, B.; Cauchois, L.; Rigault, S.; Rouyez, M.C.; Blanche, F.; Thibaut, D.; Debussche, L. Genetic and sequence analysis of an 8.7-kilobase Pseudomonas denitrificans fragment carrying eight genes involved in transformation of precorrin-2 to cobyrinic acid (1990), J. Bacteriol., 172, 5980-5990.
[Stamford 1996] Stamford, N.P.J.; Crouzet, J.; Cameron, B.; Alanine, A.I.D.; Pitt, A.R.; Yeliseev, A.A.; Battersby, A.R. Biosynthesis of vitamin B12: the preparative multi-enzyme synthesis of precorrin-3A and 20-methylsirohydrochlorin (a 2,7,20-trimethylisobacteriochlorin) (1996), Biochem. J., 313, 335-342.
[Warren 1992] Warren, M.J.; Roessner, C.A.; Ozaki, S.I.; Stolowich, N.J.; Santander, P.J.; Scott, A.I. Enzymatic synthesis and structure of precorrin-3, a trimethyldipyrrocorphin intermediate in vitamin B12 biosynthesis (1992), Biochemistry, 31, 603-609.
[Thibaut 1990] Thibaut, D.; Couder, M.; Crouzet, J.; Debussche, L.; Cameron, B.; Blanche, F. Assay and purification of S-adenosyl-L-methionine:precorrin-2 methyltransferase from Pseudomonas denitrificans (1990), J. Bacteriol., 172, 6245-6251.
[Roessner 1992] Roessner, C.A.; Warren, M.J.; Santander, P.J.; Atshaves, B.P.; Ozaki, S.i.; Stolowich, N.J.; Iida, K. Expression of 9 Salmonella typhimurium enzymes for cobinamide synthesis. Identification of the 11-methyl and 20-methyl transferases of corrin biosynthesis (1992), FEBS Lett., 301, 73-78.
[Roessner 2002] Roessner, C.A.; Huang, K.X.; Warren, M.J.; Raux, E.; Scott, A.I. Isolation and characterization of 14 additional genes specifying the anaerobic biosynthesis of cobalamin (vitamin B12) in Propionibacterium freudenreichii (P. Shermanii) (2002), Microbiology, 148, 1845-1853.